Organism: Homo sapiens

Regulation collected from pathway and interaction resources:
1. SLC4A1 (Band 3 anion transport protein) inhibits [this gene product] [BioGRID, HINT, HPRD, Wang; PMID 10820026, 11063570, 11606574, 9774471]
2. FOSB+JUN complex induces transcription of [this gene product] [ExTRI, TRRUST; PMID 11382925]
3. FOSB+JUNB complex induces transcription of [this gene product] [ExTRI, TRRUST; PMID 11382925]
4. FOSB+JUND complex induces transcription of [this gene product] [ExTRI, TRRUST; PMID 11382925]
5. FOSL1+JUN complex induces transcription of [this gene product] [ExTRI, TRRUST; PMID 11382925]
6. FOSL1+JUNB complex induces transcription of [this gene product] [ExTRI, TRRUST; PMID 11382925]
7. FOSL1+JUND complex induces transcription of [this gene product] [ExTRI, TRRUST; PMID 11382925]
8. FOSL2+JUN complex induces transcription of [this gene product] [ExTRI, TRRUST; PMID 11382925]
9. FOSL2+JUNB complex induces transcription of [this gene product] [ExTRI, TRRUST; PMID 11382925]
10. FOSL2+JUND complex induces transcription of [this gene product] [ExTRI, TRRUST; PMID 11382925]
11. FOS+JUN complex induces transcription of [this gene product] [ExTRI, TRRUST; PMID 11382925]
12. FOS+JUNB complex induces transcription of [this gene product] [ExTRI, TRRUST; PMID 11382925]
13. FOS+JUND complex induces transcription of [this gene product] [ExTRI, TRRUST; PMID 11382925]
14. FOXO1 (Forkhead box protein O1) induces transcription of [this gene product] [TFactS; PMID 16492665]
15. JUN complex induces transcription of [this gene product] [ExTRI, TRRUST; PMID 11382925]
16. JUN (Transcription factor Jun) induces transcription of [this gene product] [TRRUST, DoRothEA confidence D; PMID 11382925]
17. JUNB complex induces transcription of [this gene product] [ExTRI, TRRUST; PMID 11382925]
18. JUNB+JUND complex induces transcription of [this gene product] [ExTRI, TRRUST; PMID 11382925]
19. JUND complex induces transcription of [this gene product] [ExTRI, TRRUST; PMID 11382925]
20. JUN+JUNB complex induces transcription of [this gene product] [ExTRI, TRRUST; PMID 11382925]
21. JUN+JUND complex induces transcription of [this gene product] [ExTRI, TRRUST; PMID 11382925]
22. hsa-miR-23b-3p targets the mRNA of [this gene product] [miRTarBase; PMID 24670789]
23. Binding partners, no direction known: ANKZF1 [HPRD, SPIKE; PMID 16169070, 17145710]; DISP3 [HPRD, SPIKE; PMID 16169070, 17145710]; HSPD1 [HPRD, SPIKE; PMID 10811634, 9890926, 16189514]; SLC4A8 [HPRD, SPIKE; PMID 14736710, 16189514]

Intercellular roles and location: adhesion, cell adhesion, extracellular, intracellular, plasma membrane, receptor

Target: CA2
Identifier: P00918
Protein name: Carbonic anhydrase 2